PIK3C2A
Type: protein
Organism: Homo sapiens
Identifier: O00443
Protein name: Phosphatidylinositol 4-phosphate 3-kinase C2 domain-containing subunit alpha

Targets:
PIK3C2A up-regulates PLCG1 (indirect). PMID 9430633
PIK3C2A up-regulates PIP3 (small molecule) by chemical modification. PMID 23119004
PIK3C2A up-regulates PIPP (small molecule) by chemical modification. PMID 23119004